EC 1.4.1.14: glutamate synthase (NADH)

Other names: L-glutamate synthase; L-glutamate synthetase; NADH-dependent glutamate synthase; NADH-glutamate synthase
Class: Oxidoreductases (EC 1.-.-.-) > Acting on the CH-NH2 group of donors (EC 1.4.-.-) > With NAD(+) or NADP(+) as acceptor (EC 1.4.1.-)
Reaction catalysed:
- 2 L-glutamate + NAD(+) = L-glutamine + 2-oxoglutarate + NADH + H(+)
Rhea reactions: 2 L-glutamate + NAD(+) = L-glutamine + 2-oxoglutarate + NADH + H(+) (RHEA:13753)
Comments:
- A flavoprotein (FMN).
- The reaction takes place in the direction of L-glutamate production.
- The protein is composed of two domains, one hydrolyzing L-glutamine to NH3 and L-glutamate (cf. EC 3.5.1.2), the other combining the produced NH3 with 2-oxoglutarate to produce a second molecule of L-glutamate (cf. EC 1.4.1.2).
Cofactors recorded on its proteins: [3Fe-4S] cluster (6), FAD (6), FMN (6)
Pathways recorded on its proteins:
- Amino-acid biosynthesis; L-glutamate biosynthesis via GLT pathway; L-glutamate from 2-oxoglutarate and L-glutamine (NAD(+) route) (6)
- Energy metabolism; nitrogen metabolism (6)

Swiss-Prot proteins (6 in 5 organisms):
- Arabidopsis thaliana (Mouse-ear cress): GLT1 (Q9LV03)
- Medicago sativa (Alfalfa): Q03460
- Oryza sativa subsp. japonica (Rice): Os01g0681900 (Q0JKD0), Os05g0555600 (Q0DG35)
- Saccharomyces cerevisiae (strain ATCC 204508 / S288c) (Baker's yeast): GLT1 (Q12680)
- Schizosaccharomyces pombe (strain 972 / ATCC 24843) (Fission yeast): glt1 (Q9C102)
